(2Z,4E)-4-hydroxy-6-methoxy-6-oxohexa-2,4-dienoate (cpd47725) in ModelSEED biochemistry

formula C7H7O5, charge -1, mass 171.129; SMILES COC(=O)/C=C(O)\C=C/C(=O)[O-]; InChIKey SYMRBBQTIOFYRC-AWYLAFAOSA-M

MetaCyc CPD-23249

Formed in:
- O2 + 2-methoxyhydroquinone => H+ + (2Z,4E)-4-hydroxy-6-methoxy-6-oxohexa-2,4-dienoate (rxn60069)
Consumed in:
- (2Z,4E)-4-hydroxy-6-methoxy-6-oxohexa-2,4-dienoate => Maleylacetate (rxn59459)